MNXR180599: Cyclic Electron Flow

Reaction: 2 Plastocyanin(Cu+) + an oxidized ferredoxin [iron-sulfur] cluster = 2 Plastocyanin(Cu2+) + a reduced ferredoxin [iron-sulfur] cluster
Not balanced or not checked.

The same reaction in each source database:
- ModelSEED rxn34201 (Cyclic Electron Flow; R_CEF): Reducedferredoxin + 2 Plastocyanin(Cu2+) = Oxidizedferredoxin + 2 Plastocyanin(Cu+)
